Class: ligand-gated ion channel

Ligands:
1. Approved drug: mecamylamine (channel blocker, non-selective; pIC50 5.0; human; α6/α3β2β3 chimera)
2. [3H]epibatidine (agonist, full agonist; pKd 10.5; chicken; native α6β4*)
3. α-conotoxin MII (antagonist, selective; human; α6β2*)
4. α-conotoxin MII [H9A, L15A] (antagonist, selective; human; α6β2β3)
5. α-conotoxin PIA (antagonist, selective; human; α6/α3β2β3 chimera)
6. [125I]α-conotoxin MII (antagonist; human)
7. hexamethonium (channel blocker, non-selective; pIC50 4.0; human; α6/α3β2β3 chimera)

Rank order of potency: α6/α3β2β3 chimera: DHβE (IC50 = 1.1 μM) (None)

Target: nicotinic acetylcholine receptor α6 subunit
Family: Nicotinic acetylcholine receptors  (nACh)
Genes: human CHRNA6; mouse Chrna6; rat Chrna6